A drug

Properties:
- Formula: (C15H10I4NO4. Na)y. (C15H11I3NO4. Na)x

Efficacy:
- Replenisher (thyroid hormone)

Interactions:
- DDI search

Class:
- Hormonal agent
- DG01953  Thyroid preparation

This drug is Liotrix (USP).
KEGG drug D00361
Also called: Levothyroxine sodium and liothyronine sodium; Thyrolar (TN)

Classification:
- Drug groups > Hormonal agent > DG01953  Thyroid preparation

Comment:
- in a ratio of x:y = 1:1 in terms of biological activity, or in a ratio of x:y = 1:4 in terms of weight
- Components: Liothyronine sodium, Levothyroxine sodium

Cross-references:
- CAS: 8065-29-0
- PubChem: 7847427
- ChEBI: 6485
- LigandBox: D00361
